Ligand: compound II [PMID: 21329883]
Type: synthetic organic

Targets:
inhibitor of nuclear factor kappa B kinase subunit epsilon [IKBKE] (inhibitor, inhibition; pIC50 7.2; human; PMID 21329883)
TANK binding kinase 1 [TBK1] (inhibitor, inhibition, selective; pIC50 7.9; human; PMID 21329883)